B3GNT4, UDP-GlcNAc:betaGal beta-1,3-N-acetylglucosaminyltransferase 4 (Macaca mulatta)
============================================================

Lipid-related gene in the LIPID MAPS Proteome Database (LMP013870). Gene ID 702023. UniProt F7E7L3.

Alternate names: UDP-GlcNAc:betaGal beta-1,3-N-acetylglucosaminyltransferase 4;
Map Location: chromosome:11
KEGG pathways: Glycosphingolipid biosynthesis - lacto and neolacto series; Metabolic pathways
GO function: galactosyltransferase activity (IEA)
GO process: protein glycosylation (IEA)
GO component: Golgi apparatus (IEA); integral component of membrane (IEA)
Domains: Glycosyl transferase, family 31